TP53INP2: pathway-derived functional interactions
Reactome functional interaction network. Organism: Homo sapiens.

- TP53INP2 is acted on by [expression control] FOXA2, HNF4A, RXRA.